Transcription factor: FOXF1 (forkhead box F1)
Species: Homo sapiens
Database: CollecTRI
Content: signed transcription factor to target gene interactions collected from curated and text-mined resources

Activated targets (8):
- GH2 (growth hormone 2): DoRothEA-A, ExTRI, HTRI, NTNU curated, SIGNOR, TRRUST; PMID 16772323
- MYLK (myosin light chain kinase): ExTRI, NTNU curated; PMID 23946491
- HGF (hepatocyte growth factor): GEREDB (sign from the factor's usual mode); PMID 20233876
- CDH1 (cadherin 1): TRRUST (sign from the factor's usual mode); PMID 24186199
- SCGB1A1 (secretoglobin family 1A member 1): GOA; PMID 8626802
- FGF2 (fibroblast growth factor 2): GEREDB (sign from the factor's usual mode); PMID 20233876
- SELP (selectin P): ExTRI, NTNU curated; PMID 9486531
- ITGB3 (integrin subunit beta 3): ExTRI, NTNU curated; PMID 17261592
